Proposed signaling pathway under MMP inhibition
Matrix Metalloproteinases Repress Hypertrophic Growth in Cardiac Myocytes. Gerhild Euler, et al. Cardiovasc Drugs Ther. 2021;35(2):353-365. PMC7994223, F10

Proposed signaling pathway under MMP inhibition. Inhibitors used for dissection of the pathway are indicated in red rectangles. The pathway via Akt and GSK3 beta is assumed due to the activation/inhibition of these molecules under MMP inhibition combined with the knowledge that PI3K can signal via these pathways, as outlined in the discussion

Possible Homo sapiens genes, matched automatically to the figure's text: PIK3CA, PIK3CB, PIK3CD, PIK3CG, PIK3R3, PIK3R4, PIK3R5, PIK3R6, PIK3R1, PIK3R2, EPHB2, MAPK1, MAPK3, AKT1, AKT2, AKT3, GSK3B
